Possible Homo sapiens genes, matched automatically to the figure's text: H2AX, ATM, ATR, RAD51, FANCD2

Caption: Schematics illustrate the identified signaling cascade triggered by SCH treatment. In TNBC cells, SCH treatment causes DNA damage (increased phosphorylation levels of H2AX, ATM, p53, ATR, and CHK1), which leads to cell-cycle arrest. At the same time, SCH treatment suppresses DNA repair (reduced RAD51 and FANCD2), and DNA repair failure finally leads to apoptosis.
Paper: Salvia chinensis Benth Inhibits Triple-Negative Breast Cancer Progression by Inducing the DNA Damage Pathway. Kai-nan Wang, et al. Front Oncol. 2022;12:882784. PMC9404549, F9
Pathway figure: Salvia chinensis Benth Inhibits Triple-Negative Breast Cancer Progression by Inducing the DNA Damage Pathway
